Compound: Fenthiaprop
KEGG compound C19121

Properties
Formula: C16H12ClNO4S
Exact mass: 349.0176
Mol weight: 349.79

Classification
Pesticides > Obsolete pesticides > Herbicides > Phenylurea herbicides

Cross-references
CAS: 73519-50-3
PubChem: 124489793
ChEBI: 82242
